haloacetate dehalogenase
Rhea reaction RHEA:30051

Enzyme classification: EC 3.8.1.3, haloacetate dehalogenase
Equation: fluoroacetate + H2O = fluoride + glycolate + H(+)
Left side:
- fluoroacetate: CHEBI:18172; formula C2H2FO2, charge -1; SMILES O=C([O-])CF
- H2O [water]: CHEBI:15377; formula H2O, charge 0; SMILES O
Right side:
- fluoride: CHEBI:17051; formula F, charge -1; SMILES [F-]
- glycolate: CHEBI:29805; formula C2H3O3, charge -1; SMILES O=C([O-])CO
- H(+) [hydron]: CHEBI:15378; formula H, charge 1; SMILES [H+]
Reaction SMILES (left to right): O=C([O-])CF.[H]O[H]>>[F-].O=C([O-])CO.[H+]
Status: approved, chemically balanced.
Gene Ontology function: GO:0018785 haloacetate dehalogenase activity
Cross-references: MetaCyc RXN-11761; KEGG R02857
Specific form of: a haloacetate + H2O = a halide anion + glycolate + H(+) (RHEA:11044)

Enzymes curated in Swiss-Prot (3 proteins, 3 organisms):
- Burkholderia sp: fac-dex, Fluoroacetate dehalogenase (Q1JU72; physiological direction left-to-right; experimental; PMID:19218394)
- Moraxella sp. (strain B): dehH1, Haloacetate dehalogenase H-1 (Q01398; physiological direction left-to-right; experimental)
- Rhodopseudomonas palustris (strain ATCC BAA-98 / CGA009): RPA1163, Fluoroacetate dehalogenase (Q6NAM1; experimental; PMID:21510690)

Literature: PMID:19218394, PMID:40512801, PMID:21510690
